Pathway figure: Mechanisms of the favorable effects of carbon monoxide in cardiovascular diseases
Paper: Therapeutic Aspects of Carbon Monoxide in Cardiovascular Disease. Hyuk-Hoon Kim, et al. Int J Mol Sci. 2018 Aug;19(8):2381. PMC6121498, Figure 2
Candidate Homo sapiens genes, from OCR of the figure and alias matching: GAST

Caption: Mechanisms of the favorable effects of carbon monoxide in cardiovascular diseases. Carbon monoxide (CO) can exhibit inhibitory effects on the initiation and progression of cardiovascular disease. (1) CO could suppress the formation of atherosclerosis in the coronary artery and prevent the initiation of coronary artery obstructive disease by the inhibition of the proliferation of smooth muscle cells in the coronary artery. (2) Through anti-apoptotic and anti-inflammatory properties, CO could diminish the loss of myocyte following acute coronary syndrome. (3) The vasodilatory effects of CO can prevent the vicious cycle of heart failure by inhibiting vasoconstriction as a result of the activated renin/angiotensin system and the sympathetic nervous system to compensate for low cardiac output and systemic hypo-perfusion in heart failure. The upward pointing arrow and the downward pointing arrow mean activation and inhibition for each pathway, respectively.
